Epithiazide (USAN)
KEGG drug D04033
Also called: Epitizide (INN)

Properties
* Formula: C10H11ClF3N3O4S3
* Exact mass: 424.9552
* Mol weight: 425.86

Efficacy
* Antihypertensive, Diuretic

Interactions
* Drug interaction

Class
* Cardiovascular agent
* DG03231  Antihypertensive
* DG01749  Thiazide diuretic
* DG01690  Sulfonamide diuretic
* DG01749  Thiazide diuretic

Classification
* Drug groups > Cardiovascular agent > DG03231  Antihypertensive > DG01749  Thiazide diuretic
* Drug groups > Cardiovascular agent > DG01690  Sulfonamide diuretic > DG01749  Thiazide diuretic

Comment
* Thiazides

Cross-references
* CAS: 1764-85-8
* PubChem: 47205998
* LigandBox: D04033
* J-GLOBAL: J7.772K
